Pathway figure: Quercetin Alleviates Scleral Remodeling Through Inhibiting the PERK-EIF2A Axis in Experiment Myopia
Paper: Quercetin Alleviates Scleral Remodeling Through Inhibiting the PERK-EIF2α Axis in Experiment Myopia. Miao Zhang, et al. Invest Ophthalmol Vis Sci. 2024 Nov;65(13). PMC11549929, F10

Caption: Illustration of the role of quercetin and ROS-based ER stress-mediated scleral remodeling through the PERK-EIF2α signaling pathway
